indole-3-acetate biosynthesis II

16 reactions in ModelSEED biochemistry, ordered through shared intermediates.

1. L-Tryptophan:2-oxoglutarate aminotransferase (rxn00483): 2-Oxoglutarate + L-Tryptophan <=> L-Glutamate + Indolepyruvate. EC 2.6.1.27
2. indole-3-pyruvate monooxygenase (rxn28899): NADPH + O2 + H+ + Indolepyruvate => H2O + NADP + CO2 + Indoleacetate. EC 1.14.13.-, 1.14.13.168
3. L-Tryptophan decarboxy-lyase (rxn00484): L-Tryptophan + H+ => CO2 + Tryptamine. EC 4.1.1.105, 4.1.1.28
4. tryptamine,NADPH:oxygen oxidoreductase (N-hydroxylating) (rxn14082): NADPH + O2 + Tryptamine => H2O + NADP + N-Hydroxyl-tryptamine. EC 1.14.13.-
5. N-hydroxyl-tryptamine oxidoreductase (rxn14001): N-Hydroxyl-tryptamine <=> 2 H+ + 3-Indoleacetaldoxime. EC 2.5.1.-
6. 3-Indoleacetaldoxime hydro-lyase (rxn02864): 3-Indoleacetaldoxime => H2O + 3-Indoleacetonitrile. EC 4.99.1.6
7. 3-Indoleacetonitrile aminohydrolase (rxn02219): 2 H2O + 3-Indoleacetonitrile => NH3 + Indoleacetate. EC 3.5.5.1
8. Indole-3-acetamide amidohydrolase (rxn02222): H2O + Indole-3-acetamide => NH3 + Indoleacetate. EC 3.5.1.4; dG'0 -3.3 +/- 0.6 kcal/mol (eQuilibrator)
9. Indole-3-acetamide hydro-lyase (rxn02823): Indole-3-acetamide <=> H2O + 3-Indoleacetonitrile. EC 4.2.1.84
10. L-tryptophan,NADPH:oxygen oxidoreductase (N-hydroxylating) (rxn16426): NADPH + O2 + L-Tryptophan => H2O + NADP + N-Hydroxy-L-tryptophan. EC 1.14.13.125
11. N-hydroxy-L-tryptophan,NADPH:oxygen oxidoreductase (N-hydroxylating) (rxn16427): NADPH + O2 + H+ + N-Hydroxy-L-tryptophan => H2O + NADP + N,N-Dihydroxy-L-tryptophan. EC 1.14.13.125
12. R09585 (rxn16428): H+ + N,N-Dihydroxy-L-tryptophan => H2O + CO2 + 3-Indoleacetaldoxime. EC 1.14.13.125
13. tryptophan N-hydroxylase (rxn46851): O2 + L-Tryptophan + Reduced flavin <=> H2O + 2 H+ + Flavin + N-Hydroxy-L-tryptophan
14. tryptophan N-hydroxylase (rxn40526): O2 + N-Hydroxy-L-tryptophan + Reduced flavin <=> H2O + H+ + Flavin + N,N-Dihydroxy-L-tryptophan
15. unnamed reaction (rxn43544): N-Hydroxyl-tryptamine + Acceptor <=> 3-Indoleacetaldoxime + Donor-H2
16. unnamed reaction (rxn45221): NADPH + O2 + Tryptamine => H2O + NADP

Classes: Auxin Biosynthesis; Plant Hormone Biosynthesis; Hormone Biosynthesis

Contains: indole-3-acetate biosynthesis IV (bacteria); indole-3-acetate biosynthesis V (bacteria and fungi)